MNXR149450: R06254

Reaction: 4 H(+) (MNXM1) + 2 urobilinogen (MNXM5986) + O2 (MNXM735438) = 2 3-[(2E)-2-[[3-(2-Carboxyethyl)-5-[(3-ethyl-4-methyl-5-oxo-1,2-dihydropyrrol-2-yl)methyl]-4-methyl-1H-pyrrol-2-yl]methylene]-5-[(4-ethyl-3-methyl-5-oxo-1,2-dihydropyrrol-2-yl)methyl]-4-methyl-pyrrol-3-yl]propanoic acid (MNXM733886) + 2 H2O (WATER)
Mass and charge balanced.
Compounds:
- H(+) (MNXM1; mnx:PROTON), H, charge 1, SMILES [H+]
- urobilinogen (MNXM5986; chebi:228218), C33H42N4O6, charge -2, SMILES CCC1=C(C)C(CC2=C(C)C(CCC(=O)[O-])=C(CC3=C(CCC(=O)[O-])C(C)=C(CC4NC(=O)C(C)=C4CC)N3)N2)NC1=O
- O2 (MNXM735438; chebi:15379), O2, charge 0, SMILES O=O
- 3-[(2E)-2-[[3-(2-Carboxyethyl)-5-[(3-ethyl-4-methyl-5-oxo-1,2-dihydropyrrol-2-yl)methyl]-4-methyl-1H-pyrrol-2-yl]methylene]-5-[(4-ethyl-3-methyl-5-oxo-1,2-dihydropyrrol-2-yl)methyl]-4-methyl-pyrrol-3-yl]propanoic acid (MNXM733886; chebi:181920), C33H42N4O6, charge 0, SMILES CCC1=C(C)C(CC2=N/C(=C/C3=C(CCC(=O)O)C(C)=C(CC4NC(=O)C(C)=C4CC)N3)C(CCC(=O)O)=C2C)NC1=O
- H2O (WATER; mnx:WATER), H2O, charge 0, SMILES [H]O[H]

The same reaction in each source database:
- KEGG R06254: 2 I-Urobilinogen + Oxygen <=> 2 Urobilin + 2 H2O
- ModelSEED rxn04148 (R06254): O2 + 2 Urobilinogen = 2 H2O + 2 I-Urobilin
